L-histidine biosynthesis in Methanosphaerula palustris (strain ATCC BAA-1556 / DSM 19958 / E1-9c)

Class: Amino-acid biosynthesis

Sub-pathway: L-histidine from 5-phospho-alpha-D-ribose 1-diphosphate
Step 2 of 9: Phosphoribosyl-ATP pyrophosphatase, gene hisE (Mpal_0438), UniProt B8GKC9, EC 3.6.1.31
  1-(5-phospho-beta-D-ribosyl)-ATP + H2O = 1-(5-phospho-beta-D-ribosyl)-5'-AMP + diphosphate + H(+) [RHEA:22828]
  Location: Cytoplasm
  Evidence for the pathway: by sequence model
Step 4 of 9: 1-(5-phosphoribosyl)-5-[(5-phosphoribosylamino)methylideneamino] imidazole-4-carboxamide isomerase, gene hisA (Mpal_1746), UniProt B8GJY2, EC 5.3.1.16
  1-(5-phospho-beta-D-ribosyl)-5-[(5-phospho-beta-D-ribosylamino)methylideneamino]imidazole-4-carboxamide = 5-[(5-phospho-1-deoxy-D-ribulos-1-ylimino)methylamino]-1-(5-phospho-beta-D-ribosyl)imidazole-4-carboxamide [RHEA:15469]
  Location: Cytoplasm
  Evidence for the pathway: by sequence model
Step 5 of 9: Imidazole glycerol phosphate synthase subunit HisF, gene hisF (Mpal_0568), UniProt B8GEX3, EC 4.3.2.10
  5-[(5-phospho-1-deoxy-D-ribulos-1-ylimino)methylamino]-1-(5-phospho-beta-D-ribosyl)imidazole-4-carboxamide + L-glutamine = D-erythro-1-(imidazol-4-yl)glycerol 3-phosphate + 5-amino-1-(5-phospho-beta-D-ribosyl)imidazole-4-carboxamide + L-glutamate + H(+) [RHEA:24793]
  Location: Cytoplasm
  Evidence for the pathway: by sequence model
Step 6 of 9: Imidazoleglycerol-phosphate dehydratase, gene hisB (Mpal_1747), UniProt B8GJY3, EC 4.2.1.19
  D-erythro-1-(imidazol-4-yl)glycerol 3-phosphate = 3-(imidazol-4-yl)-2-oxopropyl phosphate + H2O [RHEA:11040]
  Location: Cytoplasm
  Evidence for the pathway: by sequence model
Step 7 of 9: Histidinol-phosphate aminotransferase, gene hisC (Mpal_0067), UniProt B8GIB0, EC 2.6.1.9
  L-histidinol phosphate + 2-oxoglutarate = 3-(imidazol-4-yl)-2-oxopropyl phosphate + L-glutamate [RHEA:23744]
  Cofactors: pyridoxal 5'-phosphate
  Evidence for the pathway: by sequence model
